Type: synthetic organic

Targets:
- DP1 receptor [PTGDR] (antagonist; pKB 4.8; human; PMID 23914286)
- EP2 receptor [PTGER2] (antagonist, selective; pKB 8.1; human; PMID 23914286)
- EP4 receptor [PTGER4] (antagonist; pKB 5.4; human; PMID 23914286)
- IP receptor [PTGIR] (antagonist; pKB 6.7; human; PMID 23914286)

Ligand: TG6-129